Organism: Porphyromonas gingivalis (strain ATCC 33277 / DSM 20709 / CIP 103683 / JCM 12257 / NCTC 11834 / 2561)

Sub-pathway: phosphatidylethanolamine from CDP-diacylglycerol
Step 2 of 2: Phosphatidylserine decarboxylase proenzyme, gene psd (PGN_0984), UniProt B2RJF8, EC 4.1.1.65
  a 1,2-diacyl-sn-glycero-3-phospho-L-serine + H(+) = a 1,2-diacyl-sn-glycero-3-phosphoethanolamine + CO2 [RHEA:20828]
  Cofactors: pyruvate
  Location: Cell membrane; Peripheral membrane protein
  Function: Catalyzes the formation of phosphatidylethanolamine (PtdEtn) from phosphatidylserine (PtdSer).
  Evidence for the pathway: by sequence model

Pathway: phosphatidylethanolamine biosynthesis (phospholipid metabolism) in Porphyromonas gingivalis (strain ATCC 33277 / DSM 20709 / CIP 103683 / JCM 12257 / NCTC 11834 / 2561).
